MNXR95508: N-acetyllactosaminide beta-1,3-N-acetylglucosaminyltransferase, Golgi apparatus

Reaction: UDP (MNXM1102128) + Keratan sulfate I biosynthesis, precursor 25 (MNXM11962) = UDP-N-acetyl-alpha-D-glucosamine (MNXM1104529) + Keratan sulfate I biosynthesis, precursor 24 (MNXM11961)
Not balanced or not checked.
Compounds:
- UDP (MNXM1102128; chebi:58223), C9H11N2O12P2, charge -3, SMILES O=C1C=CN([C@@H]2O[C@H](COP(=O)([O-])OP(=O)([O-])[O-])[C@@H](O)[C@H]2O)C(=O)N1
- Keratan sulfate I biosynthesis, precursor 25 (MNXM11962; biggM:ksi_pre25)
- UDP-N-acetyl-alpha-D-glucosamine (MNXM1104529; chebi:57705), C17H25N3O17P2, charge -2, SMILES CC(=O)N[C@H]1[C@@H](OP(=O)([O-])OP(=O)([O-])OC[C@H]2O[C@@H](N3C=CC(=O)NC3=O)[C@H](O)[C@@H]2O)O[C@H](CO)[C@@H](O)[C@@H]1O
- Keratan sulfate I biosynthesis, precursor 24 (MNXM11961; biggM:ksi_pre24)

The same reaction in each source database:
- BiGG AG13T12g (N-acetyllactosaminide beta-1,3-N-acetylglucosaminyltransferase, Golgi apparatus): H+ + Keratan sulfate I biosynthesis, precursor 25 + UDP C9H11N2O12P2 = Keratan sulfate I biosynthesis, precursor 24 + UDP-N-acetyl-D-glucosamine
